Kinase or kinase group: MAPK group
Species: Mus musculus
Database: Phospho.ELM

Substrates and sites (1):
- Zfp36 (zinc finger protein 36): S220 SPPPPGDLPLSPSAFSAAPGT; PMID 7768935
